MNXR110920: S-adenosyl-L-methionine:rRNA (guanine-N2-)-methyltransferase

Reaction: S-adenosyl-L-homocysteine (MNXM1102167) + rRNA containing N(2)-methylguanine (MNXM148506) = S-adenosyl-L-methionine (MNXM1363767) + rRNA (MNXM95734)
Not balanced or not checked.
Compounds:
- S-adenosyl-L-homocysteine (MNXM1102167; chebi:57856), C14H20N6O5S, charge 0, SMILES NC1=NC=NC2=C1N=CN2[C@@H]1O[C@H](CSCC[C@H]([NH3+])C(=O)[O-])[C@@H](O)[C@H]1O
- rRNA containing N(2)-methylguanine (MNXM148506; chebi:18143), C21H32N5O20P3*2, charge 0, SMILES [*][C@@H]1O[C@H](COP(=O)(O)O[C@H]2[C@@H](O)[C@H](N3C=NC4=C3N=C(NC)NC4=O)O[C@@H]2COP(=O)(O)O[C@H]2[C@@H](O)[C@H]([*])O[C@@H]2COP(=O)(O)O)[C@@H](O)[C@H]1O
- S-adenosyl-L-methionine (MNXM1363767; chebi:59789), C15H23N6O5S, charge 1, SMILES C[S+](CC[C@H]([NH3+])C(=O)[O-])C[C@H]1O[C@@H](N2C=NC3=C2N=CN=C3N)[C@H](O)[C@@H]1O
- rRNA (MNXM95734; keggC:C00240), C15H25O16P2*3, charge 0, SMILES [*][C@@H]1O[C@H](COP(=O)(O)O[C@H]2[C@@H](O)[C@H]([*])O[C@@H]2COP(=O)(O)O[C@H]2[C@@H](O)[C@H]([*])O[C@@H]2CO)[C@@H](O)[C@H]1O
EC numbers: 2.1.1.171 (16S rRNA (guanine(966)-N(2))-methyltransferase); 2.1.1.172 (16S rRNA (guanine(1207)-N(2))-methyltransferase); 2.1.1.173 (23S rRNA (guanine(2445)-N(2))-methyltransferase); 2.1.1.174 (23S rRNA (guanine(1835)-N(2))-methyltransferase); 2.1.1.52 (Transferred entry: 2.1.1.171, 2.1.1.172, 2.1.1.173 and 2.1.1.174)

The same reaction in each source database:
- KEGG R07234 (S-adenosyl-L-methionine:rRNA (guanine-N2-)-methyltransferase): S-Adenosyl-L-methionine + rRNA <=> S-Adenosyl-L-homocysteine + rRNA containing N2-methylguanine
- ModelSEED rxn07214 (S-adenosyl-L-methionine:rRNA (guanine-N2-)-methyltransferase; R07234): S-Adenosyl-L-methionine + rRNA = S-Adenosyl-homocysteine + rRNA containing N2-methylguanine
